Organism: Homo sapiens
Type: enzyme
EC: 2.3.1.-, 2.3.1.57
Location: Cytoplasm
General function: Involved in N-acetyltransferase activity
Specific function: Enzyme which catalyzes the acetylation of polyamines. Substrate specificity: norspermidine > spermidine = spermine >> N(1)acetylspermine = putrescine.
Domains: Acetyltransf_1 (PF00583)

Reactions:
Acetyl-CoA+an alkane-alpha,omega-diamine = Coenzyme A+an N-acetyldiamine (experimental data)
reaction R01154 (experimental data)

Associated metabolites:
Putrescine; N-Acetylputrescine; Acetyl-CoA; Coenzyme A; Spermine (PMID 12803540, 15283699, 17011643, 10986239); N1-Acetylspermidine; N1-Acetylspermine

Pathways:
Arginine and proline metabolism (map00330); putrescine degradation

Gene Ontology:
Biological process: putrescine catabolic process
Cellular component: cytoplasm
Function: catalytic activity; transferase activity; transferase activity, transferring acyl groups; transferase activity, transferring acyl groups other than amino-acyl groups; acyltransferase activity; acetyltransferase activity; n-acetyltransferase activity
Molecular function: diamine N-acetyltransferase activity
Process: metabolic process

References:
PMID 15489334, PMID 19608861, PMID 12803540

Protein: Diamine acetyltransferase 2 (gene SAT2, UniProt Q96F10, HMDBP00015, locus 17p13.1); also called Polyamine N-acetyltransferase 2, Spermidine/spermine N(1)-acetyltransferase 2, Thialysine N-epsilon-acetyltransferase